# ADAM2
Organism: Homo sapiens
Protein name: Disintegrin and metalloproteinase domain-containing protein 2

Ligands in cell-cell communication lists:
CD9 (CD9 antigen): listed by Baccin 2019 (via LIANA), Cellinker (via LIANA), NicheNet v2, OmniPath ligrecextra; most lists have ligand and receptor the other way round; PMID 10518536, 16189514
ITGA6 (Integrin alpha-6): listed by Cellinker (via LIANA); most lists have ligand and receptor the other way round
ITGB1 (Integrin beta-1): listed by Cellinker (via LIANA); most lists have ligand and receptor the other way round